Ppa1 (MGI:MGI:97831)
Organism: Mus musculus
Type: Gene Ontology causal activity model

Annotated activities:
- Ppa1 acts causally upstream of or within phosphate-containing compound metabolic process [PMID 1914521]
- Ppa1 has pyrophosphatase activity [PMID 1914521]